Pathway: protoporphyrin-IX biosynthesis
Organism: Exiguobacterium sp. (strain ATCC BAA-1283 / AT1b)

Class: Porphyrin-containing compound metabolism

Sub-pathway: 5-aminolevulinate from L-glutamyl-tRNA(Glu)
Step 1 of 2: Glutamyl-tRNA reductase, gene hemA (EAT1b_2642), UniProt C4L4J5, EC 1.2.1.70
  (S)-4-amino-5-oxopentanoate + tRNA(Glu) + NADP(+) = L-glutamyl-tRNA(Glu) + NADPH + H(+) [RHEA:12344]
  Evidence for the pathway: by sequence model
Step 2 of 2: Glutamate-1-semialdehyde 2,1-aminomutase 1, gene hemL1 (EAT1b_2420), UniProt C4L367, EC 5.4.3.8
  (S)-4-amino-5-oxopentanoate = 5-aminolevulinate [RHEA:14265]
  Cofactors: pyridoxal 5'-phosphate
  Location: Cytoplasm
  Evidence for the pathway: by sequence model
Step 2 of 2: Glutamate-1-semialdehyde 2,1-aminomutase 2, gene hemL2 (EAT1b_2646), UniProt C4L4J9, EC 5.4.3.8
  (S)-4-amino-5-oxopentanoate = 5-aminolevulinate [RHEA:14265]
  Cofactors: pyridoxal 5'-phosphate
  Location: Cytoplasm
  Evidence for the pathway: by sequence model

Sub-pathway: coproporphyrinogen-III from 5-aminolevulinate
Step 2 of 4: Porphobilinogen deaminase, gene hemC (EAT1b_2643), UniProt C4L4J6, EC 2.5.1.61
  4 porphobilinogen + H2O = hydroxymethylbilane + 4 NH4(+) [RHEA:13185]
  Cofactors: dipyrromethane
  Function: Tetrapolymerization of the monopyrrole PBG into the hydroxymethylbilane pre-uroporphyrinogen in several discrete steps.
  Evidence for the pathway: by sequence model
